Organism: Homo sapiens
EC: 3.1.3.56

## Function
Inositol 5-phosphatase, which converts inositol 1,4,5-trisphosphate to inositol 1,4-bisphosphate. Also converts phosphatidylinositol 4,5-bisphosphate to phosphatidylinositol 4-phosphate and inositol 1,3,4,5-tetrakisphosphate to inositol 1,3,4-trisphosphate in vitro. May be involved in modulation of the function of inositol and phosphatidylinositol polyphosphate-binding proteins that are present at membranes ruffles (By similarity).

## Reactions catalysed
Inositol 1,3,4,5-tetraphosphate + Water => Inositol 1,3,4-trisphosphate + Phosphate
Inositol 1,3,4,5-tetraphosphate + Water => 1D-Myo-inositol 1,4-bisphosphate + Phosphate
Inositol 1,4,5-trisphosphate + Water => 1D-Myo-inositol 1,4-bisphosphate + Phosphate

Enzyme or complex: Phosphatidylinositol 4,5-bisphosphate 5-phosphatase A (INPP5J, UniProt Q15735)